Organism: Homo sapiens
Source: HGNC, mainclass

Members (21):
AGR2, AGR3, CASQ1, CASQ2, DNAJC10, ERP27, ERP29, ERP44, P4HB, PDIA2, PDIA3, PDIA4, PDIA5, PDIA6, PDILT, TMX1, TMX2, TMX3, TMX4, TXNDC12, TXNDC5

Category: Protein disulfide isomerases